phenanthrene
Micropterus salmoides, Comparative Toxicogenomics Database, MeSH C031181

Phenanthrene results in decreased expression of mRNA:
- RPL24, RPS19, XBP1 (PMID 20589742)
- GAD2, TH (PMID 19781795)

Phenanthrene results in increased expression of mRNA:
- GNRH2 (PMID 19781795)
- GTF2B (PMID 20589742)
